Acute encephalitis
KEGG disease H01417
Category: Infectious disease; Immune system disease

Acute encephalitis is a serious form of neurological disease caused by inflammation of the brain parenchyma. It is generally characterized by the acute onset of fever, altered mental status, new onset of focal neurological symptoms, and generalized or focal seizures. It can be produced by various etiologies, but viral infection and autoimmune disorders are the most common. Causes of acute viral encephalitis are herpes simplex virus, other herpes viruses, adenoviruses, influenza A, and so on. Mortality rates range between 7 % and 18 %, and severe disability has been reported in up to 56 % of survivors.

Pathogens
  Herpesvirus
  Mastadenovirus
  Influenza A virus
  Arboviruse

Drugs
  Acyclovir
  Ganciclovir

Classification
  Infectious diseases > Viral infections > Infections caused by dsDNA viruses
  Human diseases in ICD-10 classification > 6. Diseases of the nervous system (G00-G99) > G00-G09  Inflammatory diseases of the central nervous system > G04  Encephalitis, myelitis and encephalomyelitis

Cross-references
  ICD-10:

References
  Kennedy PG. Viral encephalitis: causes, differential diagnosis, and management. J Neurol Neurosurg Psychiatry 75 Suppl 1:i10-5 (2004) PMID:14978145 [description, pathogen]
  Singh TD et al. The spectrum of acute encephalitis: Causes, management, and predictors of outcome. Neurology 84:359-66 (2015) PMID:25540320 [description]
  Steiner I et al. Viral encephalitis: a review of diagnostic methods and guidelines for management. Eur J Neurol 12:331-43 (2005) PMID:15804262 [drug]
